Phosphatase: PPM1G (protein phosphatase, Mg2+/Mn2+ dependent 1G)
Species: Homo sapiens
Database: DEPOD

Protein substrates and sites (6):
- SMN1 (survival of motor neuron 1, telomeric): (in vitro and in vivo); PMID 17984321
- H2AX (H2A.X variant histone): Ser-140 KATQAsQEY-- (in vitro); PMID 17074886
- H2BC14 (H2B clustered histone 14): (in vitro); PMID 17074886
- H2AC11 (H2A clustered histone 11): (in vitro); PMID 17074886
- COIL (coilin): (in vitro); PMID 19435804
- DDX20 (DEAD-box helicase 20): (in vitro and in vivo); PMID 17984321
